Candidate Homo sapiens genes, from OCR of the figure and alias matching: VHL, KEAP1, NLRP3, GPX4, STAT3

Caption: Pathological and protective mechanisms regulating hepatocyte fate during H-IRI. H-IRI is initiated by interruption of blood flow and oxygen deprivation, which cause ATP depletion, mitochondrial damage, excessive generation of ROS, and lipid peroxidation, ultimately driving hepatocyte death. Distinct cell death programs are engaged, including apoptosis (relatively non-inflammatory), necrosis/necroptosis, and ferroptosis (highly pro-inflammatory). The stressors associated with H-IRI can also activate MAPK pathways, particularly JNK and p38, which respectively drive hepatocyte death and pyroptosis of inflammatory cells, thereby amplifying inflammatory signaling. In parallel, multiple cytoprotective pathways counteract injury. These include antioxidant defenses via the KEAP1–NRF2–HO-1 axis and GPX4-mediated suppression of lipid peroxidation; gaseous mediators such as carbon monoxide and nitric oxide that support microcirculatory and mitochondrial stability; HIF-mediated hypoxic adaptation; autophagy-mediated removal of damaged organelles; and pro-survival cascades such as cAMP–PKA and JAK–STAT3. The balance between injurious and protective signals determines hepatocyte survival versus death, shaping the overall severity of H-IRI. Abbreviations: GPX4, glutathione peroxidase 4; H-IRI, hepatic ischemia–reperfusion injury; HIF, hypoxia-inducible factor; HO-1, heme oxygenase-1; JAK, janus kinase; JNK, c-Jun N-terminal kinase; KEAP1, Kelch-like ECH-associated protein 1; MAPK, mitogen-activated protein kinase; p38, p38 mitogen-activated protein kinase; NRF2, nuclear factor erythroid 2–related factor 2; PKA, protein kinase A; ROS, reactive oxygen species; STAT3, signal transducer and activator of transcription 3. Created in BioRender. Zhao, J. (2025), https://BioRender.com/e3xndyu
Paper: Hepatic ischemia–reperfusion injury: Underlying mechanisms and concepts in liver surgery and liver transplantation. Jie Zhao, et al. Hepatology. 2025 Nov 11;NA(NA). PMC13179706, F1
Pathway figure: Pathological and protective mechanisms regulating hepatocyte fate during H-IRI
